Ortholog: mucosal vascular addressin cell adhesion molecule 1
KEGG ortholog K06779
Symbol: MADCAM1

## Pathways
- Cell adhesion molecules (map04514)
- Integrin signaling (map04518)
- Intestinal immune network for IgA production (map04672)

## Functional classification
- KEGG Orthology (KO) > Brite Hierarchies > Protein families: signaling and cellular processes > Cell adhesion molecules
- Cell adhesion molecules > Immunoglobulin superfamily > Other

## Genes in model organisms
- Homo sapiens (human): MADCAM1
- Mus musculus (house mouse): Madcam1
- Rattus norvegicus (rat): Madcam1

## References
- Shyjan AM et al. Human mucosal addressin cell adhesion molecule-1 (MAdCAM-1) demonstrates structural and functional similarities to the alpha 4 beta 7-integrin binding domains of murine MAdCAM-1, but extreme divergence of mucin-like sequences. J Immunol 156:2851-7 (1996) PMID:8609404
- Ogawa H et al. Mechanisms of MAdCAM-1 gene expression in human intestinal microvascular endothelial cells. Am J Physiol Cell Physiol 288:C272-81 (2005) doi:10.1152/ajpcell.00406.2003
